Organism: Vibrio cholerae O395
Source: CollecTF

Repressed targets (1):
- VC0395_A2422: site AAAAGGTTTGACCAGTT at NC_009457.1:2578431-2578447, Beta-gal reporter assay, EMSA, Visual sequence inspection, PMID 21771112

Regulon: FadR regulon
Regulator gene: A5F6Z2
